MNXR193982: trans-aconitate 3-methyltransferase

Reaction: S-adenosyl-L-homocysteine (MNXM1102167) + (2S,3R)-3-hydroxy-2-isopropyl-4-methoxy-4-oxobutanoate (MNXM1132970) = S-adenosyl-L-methionine (MNXM1363767) + (2R,3S)-3-isopropylmalate (MNXM741109)
Mass and charge balanced.
EC numbers: 2.1.1.145 (trans-aconitate 3-methyltransferase)

The same reaction in each source database:
- MetaCyc RXN3O-9965: S-adenosyl-L-methionine + (2R,3S)-3-isopropylmalate => (2S,3R)-3-hydroxy-2-isopropyl-4-methoxy-4-oxobutanoate + S-adenosyl-L-homocysteine
